Curated chemical-gene interactions, Comparative Toxicogenomics Database
Organism: Oryctolagus cuniculus

Interactions in context:
- DHRS11 protein results in increased reduction of the compound (PMID 30926317)

Compound: Diacetyl (MeSH D003931)
